P3H2-AS1 (Homo sapiens): relations recorded in Comparative Toxicogenomics Database

P3H2-AS1 is affected by S-(1,2-dichlorovinyl)-L-cysteine [PMID 35811015]; gold molecular entity [PMID 34973136]; lipopolysaccharide [PMID 35811015].